Relations between molecules in a Homo sapiens pathway from INOH.
These relations were computed from reaction records, so a cited paper may support only one of the underlying steps. Where INOH names a whole class, such as kinases, every member is listed, tested or not.

- D-Ribose 1-phosphate is consumed under control of PNP.
- Each of N-ribosylnicotinamide, nicotinamide is consumed under control of PNP [PMID 9030766, 14704851].
- D-Ribose 1-phosphate is used to produce N-ribosylnicotinamide.
- N-ribosylnicotinamide is used to produce D-Ribose 1-phosphate; nicotinamide [PMID 9030766, 14704851].
- nicotinamide is used to produce N-ribosylnicotinamide [PMID 9030766, 14704851].
- PNP controls production of D-Ribose 1-phosphate; N-ribosylnicotinamide, nicotinamide [PMID 9030766, 14704851].
- D-Ribose 1-phosphate reacts with nicotinamide.
- Orthophosphate reacts with N-ribosylnicotinamide.

Genes (1): PNP
Small molecules (4): D-Ribose 1-phosphate; N-ribosylnicotinamide; Orthophosphate; nicotinamide

Pathway: N-Ribosyl-nicotinamide + Orthophosphate = Nicotinamide + D-Ribose 1-phosphate ( Nicotinate and Nicotinamide metabolism )